microRNA: hsa-miR-548at-5p
Species: Homo sapiens
Database: miRTarBase
Content: experimentally tested microRNA to target interactions; genes are those of the organism named

Weak evidence from HITS-CLIP, PMID 19536157 (2):
- DCLK3 (doublecortin like kinase 3)
- LMBRD2 (LMBR1 domain containing 2)

Weak evidence from HITS-CLIP, PMID 23313552 (10):
- DGS2 (DiGeorge syndrome/velocardiofacial syndrome complex 2)
- DHX36 (DEAH-box helicase 36)
- PCGF5 (polycomb group ring finger 5)
- RAB14 (RAB14, member RAS oncogene family)
- STK38 (serine/threonine kinase 38)
- TAF8 (TATA-box binding protein associated factor 8)
- TASOR (transcription activation suppressor)
- VBP1 (VHL binding protein 1)
- WASL (WASP like actin nucleation promoting factor)
- ZNF70 (zinc finger protein 70)

Weak evidence from HITS-CLIP, PMID 23824327 (3):
- TP73 (tumor protein p73)
- CREBL2 (cAMP responsive element binding protein like 2)
- SCYL3 (SCY1 like pseudokinase 3)

Weak evidence from PAR-CLIP, HITS-CLIP, PMID 21572407 (1):
- PTMA (prothymosin alpha)

Weak evidence from PAR-CLIP, PMID 20371350 (16):
- C1orf21 (chromosome 1 open reading frame 21)
- ITGB1 (integrin subunit beta 1)
- MSH6 (mutS homolog 6)
- SON (SON DNA and RNA binding protein)
- DDX21 (DExD-box helicase 21)
- TMEM98 (transmembrane protein 98)
- TEAD1 (TEA domain transcription factor 1)
- PPWD1 (peptidylprolyl isomerase domain and WD repeat containing 1)
- TWF1 (twinfilin actin binding protein 1)
- CEP97 (centrosomal protein 97)
- YWHAQ (tyrosine 3-monooxygenase/tryptophan 5-monooxygenase activation protein theta)
- GINM1 (glycosylated integral membrane protein 1)
- FOXC1 (forkhead box C1)
- LSM11 (LSM11, U7 small nuclear RNA associated)
- ZNF146 (zinc finger protein 146)
- RMI2 (RecQ mediated genome instability 2)

Weak evidence from PAR-CLIP, PMID 21572407 (31):
CHAC1, DDX3Y, DHODH, DHX33, EGLN1, GFPT1, HOXA9, LYRM2, MDM2, MRPL18, MRPL35, NDRG1, PGK1, PIP4K2C, PPP4R2, PRRC1, RCAN2, RFTN2, RIMOC1, RNF6, ROBO1, SLC7A5P2, SUPT7L, TAF13, TRIM66,
TTC8, UBE2A, USP48, ZBTB10, ZNF138, ZNF275

Weak evidence from PAR-CLIP, PMID 22012620 (15):
ELOVL6, DNAL1, FBLN2, PHOX2B, MAP4K5, SPIC, DDX3X, PMEPA1, NAA50, ANKRD28, ANP32E, CCDC117, PTBP2, SLC38A2, INIP

Weak evidence from PAR-CLIP, PMID 22100165 (8):
MMP16, PROX2, POLR1B, POFUT3, ANKRD26, AGO4, SIRT1, HDLBP

Weak evidence from PAR-CLIP, PMID 22291592 (3):
- OXGR1 (oxoglutarate receptor 1)
- TAOK1 (TAO kinase 1)
- ZNF607 (zinc finger protein 607)

Weak evidence from PAR-CLIP, PMID 23446348 (16):
- ZNF579 (zinc finger protein 579)
- TMEM248 (transmembrane protein 248)
- MAT2A (methionine adenosyltransferase 2A)
- PEX5L (peroxisomal biogenesis factor 5 like)
- PRDX3 (peroxiredoxin 3)
- LRRC63 (leucine rich repeat containing 63)
- E2F7 (E2F transcription factor 7)
- DONSON (DNA replication fork stabilization factor DONSON)
- NACC2 (NACC family member 2)
- HNRNPUL1 (heterogeneous nuclear ribonucleoprotein U like 1)
- KLHL15 (kelch like family member 15)
- TMF1 (TATA element modulatory factor 1)
- GPBP1L1 (GC-rich promoter binding protein 1 like 1)
- MON1B (MON1 vesicular trafficking associated B)
- NT5DC1 (5'-nucleotidase domain containing 1)
- UCP1 (uncoupling protein 1)

Weak evidence from PAR-CLIP, PMID 23592263 (15):
- BRWD3 (bromodomain and WD repeat domain containing 3)
- CBX5 (chromobox 5)
- HMGN1 (high mobility group nucleosome binding domain 1)
- IMPDH1P11 (inosine monophosphate dehydrogenase 1 pseudogene 11)
- NSD2 (nuclear receptor binding SET domain protein 2)
- PCBP1 (poly(rC) binding protein 1)
- RAD51AP1 (RAD51 associated protein 1)
- RNF11 (ring finger protein 11)
- RPS19 (ribosomal protein S19)
- SMIM13 (small integral membrane protein 13)
- STX6 (syntaxin 6)
- TMOD3 (tropomodulin 3)
- TNRC6B (trinucleotide repeat containing adaptor 6B)
- XIAP (X-linked inhibitor of apoptosis)
- ZFP36L1 (ZFP36 like 1 zinc finger CCCH-type)

Weak evidence from PAR-CLIP, PMID 23708386 (1):
TRIM24

Weak evidence from PAR-CLIP, PMID 24398324 (1):
- IGF1R (insulin like growth factor 1 receptor)

Weak evidence from PAR-CLIP, PMID 26701625 (1):
DDOST

Weak evidence from PAR-CLIP, PMID 27292025 (2):
- LIPA (lipase A, lysosomal acid type)
- RO60 (Ro60, Y RNA binding protein)
